Module: Glycolysis, core module involving three-carbon compounds
KEGG module M00002
Class: Pathway modules > Carbohydrate metabolism > Central carbohydrate metabolism

## Reaction steps
1) Glycerone phosphate => D-Glyceraldehyde 3-phosphate. D-Glyceraldehyde 3-phosphate <=> Glycerone phosphate (R01015, EC 5.3.1.1); catalysed by triosephosphate isomerase (TIM) (TPI, tpiA, K01803). Genes: human TPI1; budding yeast TPI1; Arabidopsis TIM, TPI; E. coli tpiA.
2) D-Glyceraldehyde 3-phosphate => 3-Phospho-D-glyceroyl phosphate. D-Glyceraldehyde 3-phosphate + Orthophosphate + NAD+ <=> 3-Phospho-D-glyceroyl phosphate + NADH + H+ (R01061, EC 1.2.1.12, 1.2.1.59); catalysed by glyceraldehyde 3-phosphate dehydrogenase (phosphorylating) (GAPDH, gapA, K00134), glyceraldehyde-3-phosphate dehydrogenase (NAD(P)+) (phosphorylating) (gap2, gapB, K00150). Genes: human GAPDH; budding yeast TDH3, TDH1, TDH2; Arabidopsis GAPC2, GAPCP-2, GAPCP-1, GAPC1; E. coli gapA. Alternatively: D-Glyceraldehyde 3-phosphate + Orthophosphate + NADP+ <=> 3-Phospho-D-glyceroyl phosphate + NADPH + H+ (R01063, EC 1.2.1.13, 1.2.1.59); catalysed by glyceraldehyde-3-phosphate dehydrogenase (NAD(P)+) (phosphorylating) (gap2, gapB, K00150).
3) 3-Phospho-D-glyceroyl phosphate => 3-Phospho-D-glycerate. ATP + 3-Phospho-D-glycerate <=> ADP + 3-Phospho-D-glyceroyl phosphate (R01512, EC 2.7.2.3); catalysed by phosphoglycerate kinase (PGK, pgk, K00927). Genes: human PGK1, PGK2; budding yeast PGK1; Arabidopsis AT1G56190, PGK, PGK1; E. coli pgk.
  Alternative to steps 2-3: D-Glyceraldehyde 3-phosphate => 3-Phospho-D-glycerate. D-Glyceraldehyde 3-phosphate + H2O + 2 Oxidized ferredoxin <=> 3-Phospho-D-glycerate + 2 H+ + 2 Reduced ferredoxin (R07159, EC 1.2.7.6); catalysed by glyceraldehyde-3-phosphate dehydrogenase (ferredoxin) (gapor, K11389).
4) 3-Phospho-D-glycerate => 2-Phospho-D-glycerate. 2-Phospho-D-glycerate <=> 3-Phospho-D-glycerate (R01518, EC 5.4.2.11, 5.4.2.12); catalysed by 2,3-bisphosphoglycerate-dependent phosphoglycerate mutase (PGAM, gpmA, K01834), 2,3-bisphosphoglycerate-independent phosphoglycerate mutase (gpmI, K15633), 2,3-bisphosphoglycerate-dependent phosphoglycerate mutase (gpmB, K15634), 2,3-bisphosphoglycerate-independent phosphoglycerate mutase (apgM, K15635). Genes: human PGAM4, PGAM1, PGAM2; budding yeast GPM2, GPM1, GPM3; Arabidopsis AT1G22170, PGM, iPGAM1, iPGAM2, AT3G50520; E. coli gpmA, gpmM, ytjC.
5) 2-Phospho-D-glycerate => Phosphoenolpyruvate. 2-Phospho-D-glycerate <=> Phosphoenolpyruvate + H2O (R00658, EC 4.2.1.11); catalysed by enolase 1/2/3 (ENO1_2_3, eno, K01689), enolase 4 (ENO4, K27394). Genes: human ENO1, ENO2, ENO3, ENO4; budding yeast ENO1, ENO2, ERR3, ERR1, ERR2; Arabidopsis ENO1, ENOC, LOS2; E. coli eno.
6) Phosphoenolpyruvate => Pyruvate. ATP + Pyruvate <=> ADP + Phosphoenolpyruvate (R00200, EC 2.7.1.40); catalysed by pyruvate kinase (PK, pyk, K00873), pyruvate kinase isozymes R/L (PKLR, K12406). Genes: human PKM, PKLR; budding yeast CDC19, PYK2; Arabidopsis PKp3, AT2G36580, AT3G04050, PKP-ALPHA, AT3G25960, AT3G49160, AT3G52990, AT3G55650, AT3G55810, AT4G26390, AT5G08570, PKP-BETA1, AT5G56350, AT5G63680; E. coli pykF, pykA.

## Required orthologs, block by block
1) triosephosphate isomerase (TIM) (TPI, tpiA, K01803)
2) [glyceraldehyde 3-phosphate dehydrogenase (phosphorylating) (GAPDH, gapA, K00134) or glyceraldehyde-3-phosphate dehydrogenase (NAD(P)+) (phosphorylating) (gap2, gapB, K00150)], then [phosphoglycerate kinase (PGK, pgk, K00927) or glyceraldehyde-3-phosphate dehydrogenase (ferredoxin) (gapor, K11389)]
3) 2,3-bisphosphoglycerate-dependent phosphoglycerate mutase (PGAM, gpmA, K01834) or 2,3-bisphosphoglycerate-independent phosphoglycerate mutase (gpmI, K15633) or 2,3-bisphosphoglycerate-dependent phosphoglycerate mutase (gpmB, K15634) or 2,3-bisphosphoglycerate-independent phosphoglycerate mutase (apgM, K15635)
4) enolase 1/2/3 (ENO1_2_3, eno, K01689) or enolase 4 (ENO4, K27394)
5) pyruvate kinase (PK, pyk, K00873) or pyruvate kinase isozymes R/L (PKLR, K12406)

## Logical definition
K01803 ((K00134,K00150) K00927,K11389) (K01834,K15633,K15634,K15635) (K01689,K27394) (K00873,K12406)

## Organisms with the complete set
  10110 genomes: Bacteria 8583, Animals 768, Archaea 327, Fungi 198, Plants 175, Protists 59
  Including Homo sapiens (human), Mus musculus (house mouse), Drosophila melanogaster (fruit fly), Caenorhabditis elegans (nematode), Saccharomyces cerevisiae (budding yeast), Arabidopsis thaliana (thale cress), Escherichia coli K-12 MG1655, Bacillus subtilis subsp. subtilis 168

## Pathways
  Glycolysis / Gluconeogenesis (map00010)
  Metabolic pathways (map01100)
  Carbon metabolism (map01200)
  Biosynthesis of amino acids (map01230)
